Ephrin type-B receptor 3 (gene EPHB3, UniProt P54753, HMDBP01507, locus 3q21-qter); also called EK2, EPH-like kinase 2, Tyrosine-protein kinase TYRO6, hEK2

Organism: Homo sapiens
Type: enzyme
EC: 2.7.10.1
Location: Membrane; Single-pass type I membrane protein
General function: Involved in ATP binding
Specific function: Receptor for members of the ephrin-B family. Binds to ephrin-B1 and -B2
Domains: SAM_1 (PF00536), Pkinase_Tyr (PF07714), Ephrin_lbd (PF01404), fn3 (PF00041), GCC2_GCC3 (PF07699)

Associated metabolites
Adenosine triphosphate; ADP

Gene Ontology
Component: membrane; membrane part; intrinsic to membrane; integral to membrane; cell part; integral to plasma membrane
Function: transmembrane receptor protein tyrosine kinase activity; catalytic activity; ephrin receptor activity; protein kinase activity; protein tyrosine kinase activity; transferase activity, transferring phosphorus-containing groups; kinase activity; nucleoside binding; purine nucleoside binding; adenyl nucleotide binding; adenyl ribonucleotide binding; atp binding; protein binding; transferase activity; binding
Process: protein amino acid phosphorylation; metabolic process; enzyme linked receptor protein signaling pathway; transmembrane receptor protein tyrosine kinase signaling pathway; cellular metabolic process; phosphorus metabolic process; phosphate metabolic process; signaling; signaling pathway; cell surface receptor linked signaling pathway; phosphorylation

References
PMID 15489334, PMID 19369195, PMID 18083107, PMID 19534553, PMID 17344846, PMID 8397371